Stx12 (MGI:MGI:1931027)
GO-CAM causal activity model. Organism: Mus musculus.

Annotated activities:
- Stx12 has protein binding; input Vps18 [PMID 14668490]